MNXR170714: 2-O-alpha-D-glucopyranosyl-glycerol:phosphate alpha-D-glucosyltransferase (configuration-retaining)

Reaction: alpha-D-glucose 1-phosphate (MNXM1364214) + glycerol (MNXM89612) = 2-O-(alpha-D-glucopyranosyl)glycerol (MNXM146345) + phosphate (MNXM9)
Mass and charge balanced.
EC numbers: 2.4.1.359 (glucosylglycerol phosphorylase (configuration-retaining)); 2.4.1.dr

The same reaction in each source database:
- KEGG R12243 (2-O-alpha-D-glucopyranosyl-glycerol:phosphate alpha-D-glucosyltransferase (configuration-retaining)): 2-O-(alpha-D-Glucopyranosyl)glycerol + Orthophosphate <=> D-Glucose 1-phosphate + Glycerol
- MetaCyc RXN-19624: 2-O-(alpha-D-glucopyranosyl)glycerol + phosphate <=> alpha-D-glucopyranose 1-phosphate + glycerol
- Rhea 56416: 2-O-(alpha-D-glucopyranosyl)glycerol + phosphate = alpha-D-glucose 1-phosphate + glycerol
- ModelSEED rxn42666: Phosphate + 2-(alpha-D-glucopyranosyl)glycerol = Glucose-1-phosphate + Glycerol
